# WIPI2
Organism: Homo sapiens

Complexes listed under this subunit:
1. E7EVC7 x2, WIPI2 x2 [PDB; PDB:7mu2]
2. HT_SC_Cluster233: ATG2A, WIPI1, ATG2B, WIPI2 [Compleat]